Pcdha12 (MGI:MGI:1298370)
GO-CAM causal activity model. Organism: Mus musculus.

Other statements:
- Pcdha12 (located in membrane) [PMID 15347688]